Automatic matches of the figure's words to Homo sapiens gene names (unchecked): NOBOX, GDF9, RPS6, PTEN
Automatic matches of the figure's words to Mus musculus gene names (unchecked): Nobox, Gdf9, Rps6, Pten, Minute

Caption: Model for the dichotomous effects of VCD on follicular development. Short-exposure VCD treatment transiently activates key proteins in the PI3K-Akt pathway and mTOR pathway, with the phosphorylation levels of different phosphorylation sites of Akt, Foxo3a, P70S6k, and rpS6 increasing to varying degrees, thereby activating a portion of the primordial follicle pool. Upon extended VCD exposure (i.e., exposure time exceeding 6 h), the expression of negative regulatory factors for follicle activation increases (Foxo3a and Foxl2) but the expression decreases for transcription factors that promote early follicular development and PFA (e.g., Nobox, Gdf9, Figla, Sohlh1, and Sohlh2). Additionally, the Pten level is elevated after 24 h of VCD exposure. Thus, starting from around hour 6 h of VCD exposure, a “braking mechanism” is activated that inhibits the activation or further development of resting primordial follicles. VCD induces the expression of aromatase in secondary follicles, thereby promoting further development of secondary follicles. VCD therefore exhibits dichotomous effects based on dosage and treatment time and has specific effects on follicles at particular development stages.
Paper: Hormone-Like Effects of 4-Vinylcyclohexene Diepoxide on Follicular Development. Lian Bao Cao, et al. Front Cell Dev Biol. 2020;8:587. PMC7412635, F7
Pathway figure: The dichotomous effects of VCD on follicular development
